Regulated entity: HNF1A
Type: protein
Organism: Homo sapiens
Identifier: P20823
Protein name: Hepatocyte nuclear factor 1-alpha

Curated causal relations that act on it:
- HOXC11 (Homeobox protein Hox-C11) up-regulates HNF1A (indirect).
  Evidence (PMID 9582375; Homo sapiens): The observed stimulatory effect of hoxc11 on hnf1_ may be due to a similar stabilizing effect on hnf1_ dna binding and/or an increase in transcriptional activity of hnf1_.
- ATM (Serine-protein kinase ATM) up-regulates HNF1A by phosphorylation at Ser249 (IQRGVSPsQAQGLGS).
  Evidence (PMID 24821553; Homo sapiens): Serine 249 phosphorylation by atm protein kinase regulates hepatocyte nuclear factor-1_ transactivation
- DYRK1B (Dual specificity tyrosine-phosphorylation-regulated kinase 1B) up-regulates HNF1A by phosphorylation at Ser249 (IQRGVSPsQAQGLGS).
  Evidence (PMID 11980910; Homo sapiens, muscle, skeletal muscle): Mirk phosphorylates hnf1 at amino acid 249mkk3 enhanced mirk kinase activity and the transcriptional activation of hnf1alpha by mirk